Organism: Homo sapiens
Source: CORUM
Cell line: MDA-MB-231 cells, 4T1-Luc cells
Purification: anti bait coimmunoprecipitation
Reference: PMID 15719014

Subunits (3):
- ASAP1 (ArfGAP with SH3 domain, ankyrin repeat and PH domain 1): Arf-GAP with SH3 domain, ANK repeat and PH domain-containing protein 1
- CTTN (cortactin): Src substrate cortactin
- PXN (paxillin): Paxillin

Complex: ASAP1-CTTN-PXN complex
This co-precipitation was only detected in highly invasive cells, such as MDA-MB-231 and 4T1/luc, but was undetectable in weak or noninvasive cells, such as MDA-MB-468 and MCF7, as well as in normal mammary epithelial cells. The authors describe that AMAP1 bridges cortactin and paxillin in highly invasive cells.
Synonyms: DDEF1-CTTN-PXN complex
Functions: cytoskeleton organization
